Organism: Mus musculus

Receptors in cell-cell communication lists:
Sdc3 (Syndecan-3): listed by Baccin 2020, Cain 2020, ConnectomeDB2025, LIANA mouse consensus, OmniPath ligrecextra, Skelly 2018; inferred from the human pair; stimulation; ecm ligand; curators' verdict: correct; PMID 11751872
Itgb1 (Integrin beta-1): listed by Cain 2020, ConnectomeDB2025, OmniPath ligrecextra, Skelly 2018; inferred from the human pair; stimulation; PMID 14970208, 32196115
Itga1 (Integrin alpha-1): listed by Cain 2020, OmniPath ligrecextra, Skelly 2018; stimulation; PMID 32196115
Ddr1 (Epithelial discoidin domain-containing receptor 1): listed by ConnectomeDB2025; inferred from the human pair; PMID 9659900
Ddr2 (Discoidin domain-containing receptor 2): listed by ConnectomeDB2025; inferred from the human pair; PMID 9659900
Itga1+Itgb1: listed by LIANA mouse consensus
Itga10+Itgb1: listed by LIANA mouse consensus
Itga11+Itgb1: listed by LIANA mouse consensus
Itga2 (Integrin alpha-2): listed by ConnectomeDB2025; inferred from the human pair; PMID 14970208
Itga2+Itgb1: listed by LIANA mouse consensus

Ligand: Col5a1
Protein name: Collagen alpha-1(V) chain